Simplified phenylpropanoid pathway including some main steps and enzymes
UV-B light and its application potential to reduce disease and pest incidence in crops. Prisca Meyer, et al. Hortic Res. 2021;8:194. PMC8408258, F4

Colors represent different polyphenol groups. Green: hydroxycinnamic acids; yellow: flavanones; blue: dihydroflavonols; orange: flavonols; gray: flavan-3-ols; purple; anthocyanins. PAL PHENYLALANINE AMMONIA LYASE, C4H CINNAMIC ACID 4-HYDROXYLASE, 4CL 4-COUMARATE-CoA LIGASE, F5H FERULATE 5-HYDROXYLASE, CHS CHALCONE SYNTHASE, CHI CHALCONE ISOMERASE, F3H FLAVANONE 3-HYDROXYLASE, DFR DIHYDROFLAVONOL REDUCTASE, ANS ANTHOCYANIDIN SYNTHASE, FLS FLAVONOL SYNTHASE, ANR ANTHOCYANIDIN REDUCTASE
